Pathway figure: Therapeutic Potential of Exosomes Derived from Diabetic Adipose Stem Cells in Cutaneous Wound Healing of db/db Mice
Paper: Therapeutic Potential of Exosomes Derived from Diabetic Adipose Stem Cells in Cutaneous Wound Healing of db/db Mice. Hsiang-Hao Hsu, et al. Pharmaceutics. 2022 Jun;14(6):1206. PMC9227821, F7

Caption: A proposed mechanism depicting the pathway by which diabetic ASC-Exo enhances diabetic wound healing. By adding ASC-Exo, resident monocytes/macrophages were stimulated to secrete more TGF-β1 and activate the TGF-β/Smad3 signaling pathway. Of note, ASC-Exo could increase the production of TGF-β1 of fibroblasts. Collectively, these findings indicate that TGF-β1 is centrally involved in ASC-Exo mediated cellular crosstalk as an important early response to initiate wound regeneration.
